(arachidoyl)adenylate (cpd33921) in ModelSEED biochemistry

formula C30H51N5O8P, charge -1, mass 640.735; SMILES CCCCCCCCCCCCCCCCCCCC(=O)OP(=O)([O-])OC[C@H]1O[C@@H](n2cnc3c(N)ncnc32)[C@H](O)[C@@H]1O; InChIKey IBBLAKBUPKFSJS-WFCSWSGSSA-M

Synonyms: (cosanoyl)adenylate; icosanoyl-AMP

MetaCyc CPD-18626; ChEBI 142979

Formed in:
- ATP + H+ + Arachidic acid <=> PPi + (arachidoyl)adenylate (rxn41070)
Consumed in:
- ACP + (arachidoyl)adenylate <=> AMP + H+ + Arachidoyl-ACPs (rxn48376)
- (arachidoyl)adenylate + holo-[(phenol)carboxyphthiodiolenone synthase] <=> AMP + H+ + icosanoyl-[(phenol)carboxyphthiodiolenone synthase] (rxn54625)